Fatty acid synthesis pathway reconstruction based on sequence similarities
Reconstruction of the lipid metabolism for the microalga Monoraphidium neglectum from its genome sequence reveals characteristics suitable for biofuel production. Christian Bogen, et al. BMC Genomics. 2013;14:926-926. PMC3890519, Figure 8

Fatty acid synthesis pathway reconstruction based on sequence similarities. Enzymes are indicated by yellow boxes. Each green circle indicates a homologous gene found for the respective enzyme, metabolites are indicated by light green boxes. ACC: acetyl-CoA carboxylase (EC: 6.4.1.2), MAT: acyl-carrier-protein S-malonyltransferase (EC: 2.3.1.39), KAS3: beta-ketoacyl-acyl-carrier-protein synthase III (EC: 2.3.1.180), KAR: 3-oxoacyl-acyl-carrier-protein reductase (EC: 1.1.1.100), HD: hydrolyases (EC: 4.2.1.-), EAR: enoyl-acyl-carrier-protein reductase (EC: 1.3.1.-), KAS1/2: beta-ketoacyl-acyl-carrier-protein synthase I/II (EC: 2.3.1.179, 2.3.1.41), OAH: oleoyl-acyl-carrier-protein hydrolase (EC: 3.1.2.14), PAH: palmitoyl-protein thioesterase (EC: 3.1.2.22). All identified enzymes showed an E-value <10^-10 as determined by PRIAM search described in the methods and materials section.
